Alpha-ribazole biosynthesis in Pseudomonas aeruginosa (strain UCBPP-PA14)

Class: Nucleoside biosynthesis

Sub-pathway: alpha-ribazole from 5,6-dimethylbenzimidazole
Step 1 of 2: Nicotinate-nucleotide--dimethylbenzimidazole phosphoribosyltransferase, gene cobT (PA14_47670), UniProt Q02JC0, EC 2.4.2.21
  5,6-dimethylbenzimidazole + nicotinate beta-D-ribonucleotide = alpha-ribazole 5'-phosphate + nicotinate + H(+) [RHEA:11196]
  Function: Catalyzes the synthesis of alpha-ribazole-5'-phosphate from nicotinate mononucleotide (NAMN) and 5,6-dimethylbenzimidazole (DMB).
  Evidence for the pathway: by sequence model
